Complex: cysEK cysteine synthase complex
Organism: Escherichia coli K-12
Complex Portal accession: CPX-3742
Also called: CSC; SAT-OASS complex
Assembly: Heterodecamer

Catalyzes the final steps in cysteine biosynthesis. The complex is comprised of the two enzymes that catalyze the final steps in cysteine biosynthesis. Serine acetyltransferase (CysE) catalyzes an acyl transfer from acetyl-CoA to L-Ser using a random-order kinetic mechanism to form O-acetyl-l-serine (OAS). OAS allosterically regulates CysB (P0A9F3), a transcriptional activator of the cysteine regulon, up-regulating CysB expression by binding to and preventing CysB from binding to its own promoter, where it inhibits transcription. OAS also regulates the balance of the bound and free forms of CysE and CysK by binding to and dissociating the complex. CysK a pyridoxal 5′-phosphate (PLP)-dependent enzyme, appears to be inactive in the complex, but when active, displaces the acetoxy group from OAS with bisulfide to yield L-Cys. Dissociation therefore stimulates both OAS consumption and cysteine synthesis.

Properties: CysE (a dimer of homotrimers) binds a maximum of two molecules of CysK (a dimer) in an interaction believed to involve docking of the C terminus from a protein in CysE trimer into an CysK active site. This interaction inactivates CysK catalysis and also prevents further binding to the trimer.

Gene Ontology: cysteine synthase complex (GO:0009333); serine O-acetyltransferase activity (GO:0009001); L-cysteine biosynthetic process (GO:0019344)

Components:
- pyridoxal 5'-phosphate(2-) (CHEBI:597326), 6 copies
- cysE (Serine acetyltransferase, UniProt P0A9D4), 6 copies
- cysK (Cysteine synthase A, UniProt P0ABK5), 4 copies

EC: 2.3.1.30
Evidence: physical interaction evidence used in manual assertion (ECO:0000353); intact:EBI-20730165
References: PMID 22179612, PMID 28337759